P2RY12: pathway-derived functional interactions
Reactome functional interaction network. Organism: Homo sapiens.

P2RY12 is functionally linked, without direction, to [same complex, shared input] GNAI1, GNAI2, GNAI3, GNAT3, GNB1, GNG2.
P2RY12 is inhibited by (-) [inhibition] GPSM1, GPSM3.